Inhibition of IFN induction by paramyxovirus V proteins
Paramyxovirus V Proteins Interact with the RNA Helicase LGP2 To Inhibit RIG-I-Dependent Interferon Induction. Kay Childs, et al. J Virol. 2012 Apr;86(7):3411-3421. PMC3302505, Fig 7

Inhibition of IFN induction by paramyxovirus V proteins. Paramyxovirus V proteins block both mda-5-dependent and RIG-I-dependent IFN induction. Replication potentially generates ligands for both mda-5 and RIG-I, and transcription of the PIV5 L gene has been shown to generate a ligand for mda-5 (). Inhibition of mda-5 occurs through a direct interaction between V and mda-5 which prevents ligand binding and consequent activation of the signaling pathway leading to IRF-3 and NF-κB activation. V proteins inhibit RIG-I signaling by interacting with LGP2 and promoting the formation of an inhibitory complex between RIG-I and LGP2 which is refractory to activation by viral RNA.

Candidate Homo sapiens genes, from OCR of the figure and alias matching: NFKB1, IRF3, IFIH1, DHX58
